References for The Prenylated Rab Acceptor Protein 1 (PRA1) Family (TC 9.A.49)
============================================================

Abu Irqeba, A. and J.M. Ogilvie. (2020). Di-arginine and FFAT-like motifs retain a subpopulation of PRA1 at ER-mitochondria membrane contact sites. PLoS One 15: e0243075.
Da Silva, E., M.G.H. Scott, H. Enslen, and S. Marullo. (2023). Control of CCR5 Cell-Surface Targeting by the PRAF2 Gatekeeper. Int J Mol Sci 24:.
Dickison, V.M., A.M. Richmond, A. Abu Irqeba, J.G. Martak, S.C. Hoge, M.J. Brooks, M.I. Othman, R. Khanna, A.J. Mears, A.Y. Chowdhury, A. Swaroop, and J.M. Ogilvie. (2012). A role for prenylated rab acceptor 1 in vertebrate photoreceptor development. BMC Neurosci 13: 152.
Fo, C.S., C.S. Coleman, C.J. Wallick, A.L. Vine, and A.S. Bachmann. (2006). Genomic organization, expression profile, and characterization of the new protein PRA1 domain family, member 2 (PRAF2). Gene 371: 154-165.
Geerts, D., C.J. Wallick, D.L. Koomoa, J. Koster, R. Versteeg, R.C. Go, and A.S. Bachmann. (2007). Expression of prenylated Rab acceptor 1 domain family, member 2 (PRAF2) in neuroblastoma: correlation with clinical features, cellular localization, and cerulenin-mediated apoptosis regulation. Clin Cancer Res 13: 6312-6319.
Koomoa, D.L., R.C. Go, K. Wester, and A.S. Bachmann. (2008). Expression profile of PRAF2 in the human brain and enrichment in synaptic vesicles. Neurosci Lett 436: 171-176.
Liang, Z., H. Veeraprame, N. Bayan, and G. Li. (2004). The C-terminus of prenylin is important in forming a dimer conformation necessary for endoplasmic-reticulum-to-Golgi transport. Biochem. J. 380: 43-49.
Schweneker, M., A.S. Bachmann, and K. Moelling. (2005). JM4 is a four-transmembrane protein binding to the CCR5 receptor. FEBS Lett. 579: 1751-1758.
Tanimoto, K., K. Suzuki, E. Jokitalo, N. Sakai, T. Sakaguchi, D. Tamura, G. Fujii, K. Aoki, S. Takada, R. Ishida, M. Tanabe, H. Itoh, Y. Yoneda, M. Sohda, Y. Misumi, and N. Nakamura. (2011). Characterization of YIPF3 and YIPF4, cis-Golgi Localizing Yip domain family proteins. Cell Struct Funct 36: 171-185.